Caption: The 76 new metabolites and proposed metabolic pathway of nardosinone in mice. The pink rim and olive circle represent nardosinone and nardosinone acid, respectively.
Paper: Analysis of In Vivo Existence Forms of Nardosinone in Mice by UHPLC-Q-TOF-MS Technique. Jing Zhang, et al. Molecules. 2022 Nov;27(21):7267. PMC9653913, F1
Pathway figure: Analysis of In Vivo Existence Forms of Nardosinone in Mice by UHPLC-Q-TOF-MS Technique
